Relations of Homo sapiens MTHFR in PathBank, through Pathway Commons
The pairs below are inferred automatically from reactions and complexes. Any citations are for those, not for the pair itself.

MTHFR catalyses a step that follows the step catalysed by GAPDH; HSD17B3; LDHA; MDH1; UGDH.
MTHFR catalyses a step that precedes the step catalysed by BST1; ENPP1; LDHA; NADK.